Pathway figure: When the clock ticks wrong with COVID‐19
Paper: When the clock ticks wrong with COVID‐19. Silvana Papagerakis, et al. Clin Transl Med. 2022 Nov;12(11):e949. PMC9670202, F2
Text mining of the figure suggests these Homo sapiens genes: ACE2, TMPRSS2, BMAL1

Caption: Reciprocal links between coronavirus disease 2019 (COVID‐19) and different melatonergic pathways suggestive of melatonin as a viable therapeutic target and chronomodulator of COVID‐19 infection. (1) Severe acute respiratory syndrome coronavirus 2 (SARS‐CoV‐2) entry into host cells results in a pro‐inflammatory cytokine storm that is further exacerbated by the constitutive activation of the renin–angiotensin activating system along with the hypothalamic pituitary adrenal axis due to angiotensin II (Ang II) accumulation and the loss of surface angiotensin converting enzyme. (2) The pro‐inflammatory cytokines may suppress melatonin production in the pineal gland via the immune pineal axis and increased cytokine levels lead to the activation of the indoleamine 2,3‐dioxygenase (IDO) and tryptophan 2,3‐dioxygenase (TDO) enzymes. IDO/TDO activation promotes the degradation of tryptophan into kynurenine and reduces the rate of tryptophan conversion into melatonin. Melatonin metabolism will be also affected by cytokine‐mediated gut dysbiosis and impaired gut permeability, which may lead to reduced uptake of tryptophan and the microbiome‐derived short chain fatty acid butyrate accompanied by increased permeability to lipopolysaccharide (LPS) which can induce further cytokine production. (3) This results in a marked decrease in melatonin levels and the corresponding loss of its anti‐inflammatory, anti‐oxidative, immune enhancing and cytoprotective effects, which are largely mediated via the induction of Bmal1 disinhibition of the mitochondrial pyruvate decarboxylase–acetyl CoA and inhibition of the pro‐inflammatory NF‐κB pathway. Moreover, the altered melatonin levels will disrupt the sleep/wake cycles of COVID‐19 patients which will further increase their susceptibility. All the previously mentioned developments are expected to increase the severity of inflammation and worsen disease progression. ACE2, angiotensin converting enzyme 2; BMAL1, brain and muscle ARNT‐like 1; HPA, hypothalamic pituitary adrenal; MTN, melatonin; MTN‐R, melatonin receptors; NF‐κB, nuclear factor kappa‐light‐chain‐enhancer of activated B cells; PDC, pyruvate decarboxylase; RAAS, renin–angiotensin aldosterone system; Sirt, Sirtuin. Source: BioRender.com
